Pathway: heme O biosynthesis
Organism: Rickettsia canadensis (strain McKiel)

Class: Porphyrin-containing compound metabolism

Sub-pathway: heme O from protoheme
Step 1 of 1: Protoheme IX farnesyltransferase, gene ctaB (A1E_03755), UniProt A8EZ97, EC 2.5.1.141
  heme b + (2E,6E)-farnesyl diphosphate + H2O = Fe(II)-heme o + diphosphate [RHEA:28070]
  Location: Cell inner membrane; Multi-pass membrane protein
  Function: Converts heme B (protoheme IX) to heme O by substitution of the vinyl group on carbon 2 of heme B porphyrin ring with a hydroxyethyl farnesyl side group.
  Evidence for the pathway: by sequence model
